RHEA:41416: 1,2-dioctanoyl-sn-glycero-3-phosphocholine + H2O = 1,2-dioctanoyl-sn-glycero-3-phosphate + choline + H(+)

Left side:
- 1,2-dioctanoyl-sn-glycero-3-phosphocholine: CHEBI:78228; formula C24H48NO8P, charge 0; SMILES CCCCCCCC(=O)OC[C@H](COP(=O)([O-])OCC[N+](C)(C)C)OC(=O)CCCCCCC
- H2O [water]: CHEBI:15377; formula H2O, charge 0; SMILES O
Right side:
- 1,2-dioctanoyl-sn-glycero-3-phosphate [1,2-dioctanoyl-sn-glycero-3-phosphate(2−)]: CHEBI:78229; formula C19H35O8P, charge -2; SMILES CCCCCCCC(=O)OC[C@H](COP(=O)([O-])[O-])OC(=O)CCCCCCC
- choline: CHEBI:15354; formula C5H14NO, charge 1; SMILES C[N+](C)(C)CCO
- H(+) [hydron]: CHEBI:15378; formula H, charge 1; SMILES [H+]
Reaction SMILES (left to right): CCCCCCCC(=O)OC[C@H](COP(=O)([O-])OCC[N+](C)(C)C)OC(=O)CCCCCCC.[H]O[H]>>CCCCCCCC(=O)OC[C@H](COP(=O)([O-])[O-])OC(=O)CCCCCCC.C[N+](C)(C)CCO.[H+]
Status: approved, chemically balanced.
Gene Ontology function: GO:0004630 D-type glycerophospholipase activity
Specific form of: a 1,2-diacyl-sn-glycero-3-phosphocholine + H2O = a 1,2-diacyl-sn-glycero-3-phosphate + choline + H(+) (RHEA:14445)

Enzymes curated in Swiss-Prot (4 proteins, 4 organisms):
- Homo sapiens (Human): ENPP2, Autotaxin (Q13822; physiological direction left-to-right; experimental; PMID:12176993)
- Rattus norvegicus (Rat): Enpp2, Autotaxin (Q64610; physiological direction left-to-right; experimental; PMID:12176993)
- Bos taurus (Bovine): ENPP2, Autotaxin (A1A4K5; physiological direction left-to-right; by similarity)
- Mus musculus (Mouse): Enpp2, Autotaxin (Q9R1E6; physiological direction left-to-right; by similarity)

Literature: PMID:12176993
